Antibiotic Resistance

ModelSEED biochemistry holds 49 reactions in this class.

Broader classes: Detoxification

Narrower classes: Vancomycin Resistance

Pathways whose reactions all fall in this class (10):
- linezolid resistance (2 reactions)
- peptidoglycan biosynthesis IV (Enterococcus faecium) (20 reactions)
- peptidoglycan biosynthesis V (β-lactam resistance) (21 reactions)
- peptidoglycan cross-bridge biosynthesis II (E. faecium) (2 reactions)
- polymyxin resistance (9 reactions)
- tetracycline resistance (3 reactions)
- triclosan resistance (1 reactions)
- UDP-N-acetylmuramoyl-pentapeptide biosynthesis II (lysine-containing) (11 reactions)
- vancomycin resistance I (3 reactions)
- vancomycin resistance II (3 reactions)